CBL: pathway-derived functional interactions
Reactome functional interaction network. Organism: Homo sapiens.

- CBL acts on [activation, same complex, shared input] HGF, MET, PIK3CA, PIK3R1, SH3GL2, SH3KBP1.
- CBL acts on [activation, shared input] PLCG1.
- CBL acts on [activation] RAP1A, RAP1B, RHOQ, VAV3.
- CBL acts on [catalysis, shared input] NEDD8, UBE2M.
- CBL acts on [catalysis] ERBB2, ERBB4.
- CBL acts on and is acted on by [activation, catalysis, same complex, shared input] EGF, EGFR, FLT3, FLT3LG.
- CBL acts on and is acted on by [catalysis, same complex, shared input] CDC37, HSP90AA1.
- CBL acts on and is inhibited (-) by [catalysis, inhibition, same complex, shared input] SPRY1, SPRY2.
- CBL is acted on by [activation, same complex, shared input] CD247, CD3D, CD3E, CD3G, CD4, CSF1, EPS15, FYN, HCK, HLA-DRA, HLA-DRB1, ITSN1, JAK1, JAK2, LCK, LYN, SLA2, SRC, TRAV3, TRB, YES1, ZAP70.
- CBL is acted on by [activation] BLK, CSK, EFNA1, EPHA1, EPHA2, EPHA3, EPHA4, EPO, EPOR, FCER1A, FCER1G, FGR, IFNG, IFNGR1, IGHE, IL2, IL2RB, IL2RG, IL4, IL4R, INS, INSR, IRS1, JAK3, LRIG1, MS4A2, SH2B3, SLA, SYK.
- CBL is acted on by [catalysis] PTK6, PTPN3.
- CBL is functionally linked, without direction, to [catalysis, inhibition, same complex, shared input] RPS27A, UBA52, UBB, UBC.
- CBL is functionally linked, without direction, to [same complex, same reaction] UBE2D1, UBE2D2, UBE2D3.
- CBL is functionally linked, without direction, to [same complex, shared input] AAK1, ACTR2, ACTR3, AMPH, AP2A1, AP2A2, AP2B1, AP2M1, AP2S1, AREG, ARHGEF7, ARPC1A, ARPC2, ARPC3, ARPC4, ARPC5, B2M, BCAR1, BIN1, BLNK, BTC, CD2AP, CD8A, CD8B, CDC42, CLTA, CLTB, CLTC, CLTCL1, CRK, CRKL, CSF1R, CTTN, DNAJC6, EPGN, EPN1, EPN2, EPS15L1, EREG, FCHO1, FCHO2, FGF1, FGF10, FGF16, FGF17, FGF18, FGF19, FGF2, FGF20, FGF22, FGF23, FGF3, FGF4, FGF5, FGF6, FGF7, FGF8, FGF9, FGFR1, FGFR2, FGFR3, FGFR4, FLT1, FNBP1, FNBP1L, FRS2, GAB2, GAB3, GAK, GAPVD1, GNB1, GNG2, GRAP2, GRB2, HBEGF, HGS, HIP1, HIP1R, HLA-A, HSPA8, IL34, IL6, IL6R, IL6ST, INPP5D, INPPL1, ITGAV, ITGB3, KIT, KITLG, KL, KLB, NECAP1, OCRL, PACSIN2, PDGFB, PDGFRB, PIK3C2A, PIK3CB, PIK3CD, PIK3CG, PIK3R6, PLCG2, RAB5A, RAPGEF1, REPS1, SDC2, SGIP1, SH2B2, SHC1, SNX9, SORBS1, SOS1, STAM, STAM2, STAT1, STAT3, SYNJ1, SYNJ2, TGFA, TGFBR2, THOC5, TRIP10, VAV1, WASL.
- CBL is functionally linked, without direction, to [same complex] REPS2.
- CBL is functionally linked, without direction, to [same reaction] SOCS1.
- CBL is functionally linked, without direction, to [shared input] ITK, LAT, LCP2, PPP2CA, PPP2CB, PPP2R1A.
- CBL is inhibited by (-) [inhibition, same complex, shared input] DNM2, KDR, PTPN11, VEGFA.
- CBL is inhibited by (-) [inhibition] MYOF, PTPRK, SOCS3, SPRY4.